# BTRC
Type: protein
Organism: Homo sapiens
Identifier: Q9Y297
Protein name: F-box/WD repeat-containing protein 1A

Curated causal relations that act on it:
- ATM (Serine-protein kinase ATM) stabilizes BTRC by phosphorylation at Ser158 (EFVEHLIsQMCHYQH).
  Evidence (PMID 33676897; Homo sapiens, MCF-7 cell): ATM phosphorylates and stabilizes β-TrCP1 upon DNA damage.
- mTORC1 (complex: MTOR, RPTOR, DEPTOR, AKT1S1, MLST8) up-regulates the activity of BTRC by phosphorylation.
  Evidence (PMID 33861966; Mus musculus, MEF cell): mTORC1 regulates the stability of CREB2. Our data suggest that mTORC1 promotes the binding of the E3 ligase, βTrCP, to CREB2 (Figure 4D), promoting CREB2 degradation by the proteasome (Figure 4E). Here, we show that mTORC1 promotes glutamine anaplerosis by activating glutamate dehydrogenase (GDH). This regulation requires transcriptional repression of SIRT4, the mitochondrial-localized sirtuin that inhibits GDH. Mechanistically, mTORC1 represses SIRT4 by promoting the proteasome-mediated destabilization of cAMP-responsive element binding 2 (CREB2).
- FBXW11 (F-box/WD repeat-containing protein 11) destabilizes BTRC by binding.
  Evidence (PMID 31406304; Homo sapiens, SK-BR-3 cell): Glucose deprivation activates AMPK kinase to phosphorylate β-TrCP1 and promotes the subsequent ubiquitination and degradation of β-TrCP1 by β-TrCP2, but does not promote β-TrCP2 degradation by β-TrCP1.
- PRKAA1 (5'-AMP-activated protein kinase catalytic subunit alpha-1) destabilizes BTRC by phosphorylation at Ser82 (SLRQTYNsCARLCLN).
  Evidence (PMID 31406304; Homo sapiens, SK-BR-3 cell): Glucose deprivation activates AMPK kinase to phosphorylate β-TrCP1 and promotes the subsequent ubiquitination and degradation of β-TrCP1 by β-TrCP2, but does not promote β-TrCP2 degradation by β-TrCP1.
- Cullin 1-RBX1-Skp1 (complex: RBX1, SKP1, CUL1) destabilizes BTRC by polyubiquitination.
  Evidence (PMID 31406304; Homo sapiens, SK-BR-3 cell): Glucose deprivation activates AMPK kinase to phosphorylate β-TrCP1 and promotes the subsequent ubiquitination and degradation of β-TrCP1 by β-TrCP2, but does not promote β-TrCP2 degradation by β-TrCP1.